(2E,6E,10E,14E)-2,6,10,14-tetramethylhexadeca-2,6,10,14-tetraene-1,16-diol (cpd35718) in ModelSEED biochemistry

formula C20H34O2, charge 0, mass 306.487; SMILES C/C(=C\CC/C(C)=C/CC/C(C)=C/CC/C(C)=C/CO)CO; InChIKey CLOPQFCHWDTGFD-BMTMAWCHSA-N

Synonyms: 16-Hydroxygeranylgeraniol; 16-hydroxy-(2E,6E,10E)-geranylgeraniol

MetaCyc CPD-18178; ChEBI 83953

Formed in:
- O2 + 2 H+ + Geranylgeraniol + 2 Reduced-ferredoxins <=> H2O + 2 Oxidized-ferredoxins + (2E,6E,10E,14E)-2,6,10,14-tetramethylhexadeca-2,6,10,14-tetraene-1,16-diol (rxn44143)
- NADPH + O2 + H+ + Geranylgeraniol => H2O + NADP + (2E,6E,10E,14E)-2,6,10,14-tetramethylhexadeca-2,6,10,14-tetraene-1,16-diol (rxn51837)